Complex: Kcna2-Kcnab2 complex
Species: Rattus norvegicus
Database: CORUM
Functions: cation transmembrane transporter activity; cation transport; channel activity
Purification: coimmunoprecipitation;  cosedimentation
Reference: PMID 8608002

Subunits (2):
- Kcna2 (potassium voltage-gated channel subfamily A member 2): Potassium voltage-gated channel subfamily A member 2
- Kcnab2 (potassium voltage-gated channel subfamily A regulatory beta subunit 2): Voltage-gated potassium channel subunit beta-2
